uncharacterized protein
KEGG ortholog K09787

Functional classification:
- KEGG Orthology (KO) > Not Included in Pathway or Brite > Poorly characterized > Function unknown

Genes in model organisms:
- Bacillus subtilis subsp. subtilis 168: ylxM

Cross-references:
- COG: COG2739
